DG transport in Acinetobacter baumannii AYE
Subsystem of iCN718, a genome-scale metabolic model of Acinetobacter baumannii AYE. It holds 1 reaction.

- Deoxyguanosine [extracellular space] + H+ [extracellular space] → Deoxyguanosine [cytosol] + H+ [cytosol]. Deoxyguanosine transport in via proton symport, no gene assigned.